Decreased proliferation of cortical neural progenitor cells
Key event 2203, AOP-Wiki

Level of organisation: Cellular
Upstream events: Agonism, Retinoic acid receptor; Altered expression of cell cycle genes
Downstream events: Altered brain morphology; Reduced cortical thickness
Taxa (evidence): Homo sapiens (moderate)

Part of:
- Retinoic acid receptor agonism during neurodevelopment leading to impaired learning and memory (AOP 520, as key event)
- Retinoic acid receptor agonism during neurodevelopment leading to microcephaly (AOP 523, as key event)
- Glucocorticoid receptor (GR) activation during development leads to cognitive function (COG) decrease (AOP 581, as key event)

How it works:
Cell proliferation refers to the process of increasing the total number of cells through growth and division (Homem et al., 2015). In tissues, the rate of proliferation is influenced by multiple factors such as the initial pool of progenitor cells, the number and frequency of divisions they undergo, and the proportion of daughter cells that retain the proliferative potential (Homem et al., 2015).
During brain development, the regulation of cell proliferation is important for the production of all cell types, including neurons which assemble into functional neural circuits (Ohnuma and Harris, 2003). Neurons in the brain originate from the neuroepithelial cell (NEC) population initially undergoing symmetric, self-renewing divisions at the luminal surface of the neural tube (Malatesta et al., 2008). NECs can be identified by expression of Sox2 and Nestin, or apical surface markers like Occludin and Zonula Occludens 1 (ZO-1) (Götz and Huttner, 2005). Subsequently, NECs undergo asymmetric divisions, generating radial glial cells (RGCs), a proliferative cell population which represents the main pool of neural progenitors for all regions of the developing brain (Anthony et al., 2004; Malatesta et al., 2008). RGCs continue to express Nestin, and additionally express glial markers such as the glutamate transporter GLAST, glial fibrillary acidic protein (GFAP) and brain-lipid-binding protein (BLBP) (Anthony et al., 2004; Götz and Huttner, 2005).
During neocortical histogenesis, RGCs divide symmetrically and asymmetrically. The majority of asymmetric divisions are neurogenic, whereby RGC division yields a new RGC and a postmitotic neuron (Noctor et al., 2004). Other asymmetric divisions generate intermediate progenitors, which can then divide symmetrically to produce two neurons (Noctor et al., 2004). Following neurogenesis, a fraction of RGCs transition to gliogenesis to give rise to glial cells, including astrocytes and oligodendrocytes, whereas the remaining RGCs exit the cell cycle through a terminal neurogenic division (Gao et al., 2014).

How it is measured or detected:
Proliferation in neural progenitor cells can be measured using various experimental approaches.
1. Incorporation of thymidine analogues
In preparation of cell division, eukaryotic cells duplicate their genetic material. During this process, the nucleoside subunits inserted into the newly synthesised DNA can be labelled and quantified, thus providing a means to measure cell proliferation. This is typically done by using various analogues of the nucleoside thymidine, such as tritiated thymidine (3H-thymidine), bromodeoxyuridine (BrdU) or 5-ethynyl-2'-deoxyuridine (EdU) (Cavanagh et al., 2011). These thymidine analogues can be detected by autoradiography or scintillation techniques (3H-thymidine), immunofluorescence (BrdU) and reaction with fluorescent azides (EdU) (Cavanagh et al., 2011). These approaches have been successfully applied to quantify NPC proliferation (Koch et al., 2022; Liu et al., 2018; Wu et al., 2009; Wang et al., 2005).
2. Immunostaining or flow cytometric analysis of proteins associated with the cell cycle, such as cell cycle regulators or proteins with important functions during mitosis.
Examples:
-
Ki-67 is a nuclear protein expressed in actively dividing cells during all phases of the cell cycle, except for the resting phase (G0) (Gerdes et al., 1984). Immunofluorescent imaging of Ki-67 can be used to identify and quantify proliferating NPCs (Zhou et al., 2020).
-
Proliferating cell nuclear antigen (PCNA) is an important component for DNA replication and repair, and is present throughout the cell cycle (Strzalka and Ziemienowicz, 2011; Essers et al., 2005; Kurki et al., 1986). PCNA immunofluorescence can be used to assess proliferating NPCs (Arai et al., 2011).
-
Minichromosome maintenance protein 2 (MCM2) is part of the DNA replication initiation complex and is expressed throughout the cell cycle (Kearsey and Labib, 1998). MCM2 can be detected in developing and adult NPCs (Fauser et al., 2020; Dougherty et al., 2005; Sun et al., 2018).
-
Phosphohistone H3 (PH3) is present during the G2 and M phases of cell division (Hendzel 1997) and has been employed to measure NPC proliferation (Xing et al., 2020; Fietz et al., 2020; Hashimoto-Torii et al., 2014; Kim et al., 2010).
3. In-situ hybridization (ISH) techniques can be applied to quantify mRNA transcripts of various markers of cycling NPCs (Yeh et al., 2013).
4. Time-lapse Imaging: Live-cell imaging techniques allow tracking of neural progenitor cells over time and assessment of their proliferation rates and patterns (Bestman et al., 2012; Keenan et al., 2010).

References:
1. Homem CC, Repic M, Knoblich JA. Proliferation control in neural stem and progenitor cells. Nat Rev Neurosci. 2015;16(11):647-59.
2. Ohnuma S, Harris WA. Neurogenesis and the cell cycle. Neuron. 2003;40(2):199-208.
3. Malatesta P, Appolloni I, Calzolari F. Radial glia and neural stem cells. Cell Tissue Res. 2008;331(1):165-78.
4. Götz M, Huttner WB. The cell biology of neurogenesis. Nat Rev Mol Cell Biol. 2005;6(10):777-88.
5. Anthony TE, Klein C, Fishell G, Heintz N. Radial glia serve as neuronal progenitors in all regions of the central nervous system. Neuron. 2004;41(6):881-90.
6. Noctor SC, Martínez-Cerdeño V, Ivic L, Kriegstein AR. Cortical neurons arise in symmetric and asymmetric division zones and migrate through specific phases. Nat Neurosci. 2004;7(2):136-44.
7. Gao P, Postiglione MP, Krieger TG, Hernandez L, Wang C, Han Z, et al. Deterministic progenitor behavior and unitary production of neurons in the neocortex. Cell. 2014;159(4):775-88.
8. Cavanagh BL, Walker T, Norazit A, Meedeniya AC. Thymidine analogues for tracking DNA synthesis. Molecules. 2011;16(9):7980-93.
9. Gerdes J, Lemke H, Baisch H, Wacker HH, Schwab U, Stein H. Cell cycle analysis of a cell proliferation-associated human nuclear antigen defined by the monoclonal antibody Ki-67. J Immunol. 1984;133(4):1710-5.
10. Zhou X, Zhong S, Peng H, Liu J, Ding W, Sun L, et al. Cellular and molecular properties of neural progenitors in the developing mammalian hypothalamus. Nat Commun. 2020;11(1):4063.
11. Strzalka W, Ziemienowicz A. Proliferating cell nuclear antigen (PCNA): a key factor in DNA replication and cell cycle regulation. Ann Bot. 2011;107(7):1127-40.
12. Essers J, Theil AF, Baldeyron C, van Cappellen WA, Houtsmuller AB, Kanaar R, et al. Nuclear dynamics of PCNA in DNA replication and repair. Mol Cell Biol. 2005;25(21):9350-9.
13. Kurki P, Vanderlaan M, Dolbeare F, Gray J, Tan EM. Expression of proliferating cell nuclear antigen (PCNA)/cyclin during the cell cycle. Exp Cell Res. 1986;166(1):209-19.
14. Arai Y, Pulvers JN, Haffner C, Schilling B, Nüsslein I, Calegari F, et al. Neural stem and progenitor cells shorten S-phase on commitment to neuron production. Nat Commun. 2011;2:154.
15. Kearsey SE, Labib K. MCM proteins: evolution, properties, and role in DNA replication. Biochim Biophys Acta. 1998;1398(2):113-36.
16. Fauser M, Weselek G, Hauptmann C, Markert F, Gerlach M, Hermann A, et al. Catecholaminergic Innervation of Periventricular Neurogenic Regions of the Developing Mouse Brain. Front Neuroanat. 2020;14:558435.
17. Dougherty JD, Garcia AD, Nakano I, Livingstone M, Norris B, Polakiewicz R, et al. PBK/TOPK, a proliferating neural progenitor-specific mitogen-activated protein kinase kinase. J Neurosci. 2005;25(46):10773-85.
18. Sun D, Sun XD, Zhao L, Lee DH, Hu JX, Tang FL, et al. Neogenin, a regulator of adult hippocampal neurogenesis, prevents depressive-like behavior. Cell Death Dis. 2018;9(1):8.
19. Hendzel MJ, Wei Y, Mancini MA, Van Hooser A, Ranalli T, Brinkley BR, et al. Mitosis-specific phosphorylation of histone H3 initiates primarily within pericentromeric heterochromatin during G2 and spreads in an ordered fashion coincident with mitotic chromosome condensation. Chromosoma. 1997;106(6):348-60.
20. Xing L, Kalebic N, Namba T, Vaid S, Wimberger P, Huttner WB. Serotonin Receptor 2A Activation Promotes Evolutionarily Relevant Basal Progenitor Proliferation in the Developing Neocortex. Neuron. 2020;108(6):1113-29.e6.
21. Fietz SA, Namba T, Kirsten H, Huttner WB, Lachmann R. Signs of Reduced Basal Progenitor Levels and Cortical Neurogenesis in Human Fetuses with Open Spina Bifida at 11-15 Weeks of Gestation. J Neurosci. 2020;40(8):1766-77.
22. Hashimoto-Torii K, Torii M, Fujimoto M, Nakai A, El Fatimy R, Mezger V, et al. Roles of heat shock factor 1 in neuronal response to fetal environmental risks and its relevance to brain disorders. Neuron. 2014;82(3):560-72.
23. Kim KC, Go HS, Bak HR, Choi CS, Choi I, Kim P, et al. Prenatal exposure of ethanol induces increased glutamatergic neuronal differentiation of neural progenitor cells. J Biomed Sci. 2010;17(1):85.
24. Yeh CW, Kao SH, Cheng YC, Hsu LS. Knockdown of cyclin-dependent kinase 10 (cdk10) gene impairs neural progenitor survival via modulation of raf1a gene expression. J Biol Chem. 2013;288(39):27927-39.
25. Bestman JE, Lee-Osbourne J, Cline HT. In vivo time-lapse imaging of cell proliferation and differentiation in the optic tectum of Xenopus laevis tadpoles. J Comp Neurol. 2012;520(2):401-33.
26. Keenan TM, Nelson AD, Grinager JR, Thelen JC, Svendsen CN. Real time imaging of human progenitor neurogenesis. PLoS One. 2010;5(10):e13187.